Paper: Recent advances in brassinosteroid biosynthetic pathway: insight into novel brassinosteroid shortcut pathway. Toshiyuki Ohnishi. J Pestic Sci. 2018 Aug 20;43(3):159-167. PMC6140664, F2
Pathway figure: Recent advances in brassinosteroid biosynthetic pathway: insight into novel brassinosteroid shortcut pathway
